Pharmacological effects and mechanisms of bee venom and its main components: Recent progress and perspective
Pharmacological effects and mechanisms of bee venom and its main components: Recent progress and perspective. Peiying Shi, et al. Front Pharmacol. 2022;13:1001553. PMC9553197, F2

The main affected targets and pathways in anticancer effects of BV. In cancer, BV mainly affects the PI3K/Akt/mTOR pathway (e.g., PI3K, Akt, and mTOR), apoptosis signaling pathway (e.g., EGFR and TNF-α, including downstream effectors such as Casp-3, Casp-7, Casp-8, Casp-9, Bcl-2, Bax and Bcl-xL), p38 MAPK pathway, and thus affect the growth, differentiation, invasion, autophagy or migration of cancer cells in lung, breast, cervical and other cancers. Green arrows or red cut-off lines represent the “promote” or “inhibit” effect of the target (gene or protein) by the upstream target factor, respectively. Bee Venom, known as BV, is dispersed on the surface of a phospholipid bilayer. The text shows the direct or indirect targets of BV.

Possible Homo sapiens genes, matched automatically to the figure's text: FAS, BAX, PTEN, CDH1, RAC1, MTOR, EGFR, CASP3, CASP9, MMP2, MMP1, MMP9
Possible Mus musculus genes, matched automatically to the figure's text: Fas, Bax, Pten, Cdh1, Rac1, Mtor, Egfr, Casp7, Mmp2, Mmp9
